Curated chemical-gene interactions, Comparative Toxicogenomics Database
Organism: Rattus norvegicus

The compound results in increased expression of protein:
- Gsta3, Gsta4, Gsta5, Gstm3, Gstp1, Gstt1 (PMID 9794803)
- Abcc2, Abcc3 (PMID 12920174)

The compound results in increased expression of mRNA:
- Abcc2, Abcc3, Abcc4 (PMID 12920174)
- Cyp2b1, Cyp2b2, Cyp3a23-3a1 (PMID 10945841)

Interactions in context:
- [the compound results in increased expression of ABCC3 protein] which affects the export of Acetaminophen metabolite (PMID 12920174)

Effects on cell and tissue processes:
- the compound results in increased glutathione transferase activity, in Liver (PMID 9794803)
- [the compound results in increased glutathione transferase activity] which results in increased abundance of 1-chloro-2,4-dinitrobenzene-glutathione conjugate, in Liver (PMID 9794803)
- [the compound results in increased glutathione transferase activity] which results in increased metabolism of Ethylene Dibromide, in Liver (PMID 9794803)
- [the compound results in increased glutathione transferase activity] which results in increased metabolism of Methylene Chloride, in Liver (PMID 9794803)

Compound: stilbene oxide (MeSH C025906)
